MNXR187514: reaction in the MetaNetX namespace

Reaction: 2 ACP + CPD-18669 = 2 mycocerosyl-MAS + Phenolphthiocerols
Not balanced or not checked.

The same reaction in each source database:
- ModelSEED rxn47562: 2 mycocerosyl-MAS + Phenolphthiocerols = 2 ACP + CPD-18669
